Reaction: 5,6-dihydrouracil (MNXM506) = 3-(carbamoylamino)propanoate (MNXM802)
Not balanced or not checked.
Compounds:
- 5,6-dihydrouracil (MNXM506; chebi:15901), C4H6N2O2, charge 0, SMILES O=C1CCNC(=O)N1
- 3-(carbamoylamino)propanoate (MNXM802; chebi:11892), C4H7N2O3, charge -1, SMILES NC(=O)NCCC(=O)[O-]

The same reaction in each source database:
- ModelSEED: Hydrouracil = 3-Ureidopropanoate

Names: DIHYDROPYRIMIDINASE-RXN; reac_295

Source identifiers: ModelSEED rxn30656
MetaNetX MNXR179327
